Flumetralin: biotransformation pathway (enviPath, EAWAG-SOIL)

The aerobic degradation of 14C-dinitrophenyl and 14C-halophenyl CGA41065 was studied in four soils. The compound degraded slowly in all soils. Extractable radioactivity declined only slightly over the incubation period and levels of unextractable residues were low (maximum 8%). Mineralisation in all soils was not significant with levels of 14CO2 of <5% AR at the end of the incubation period. The vast majority of extracted radioactivity was identified as CGA41065. No metabolites were detected at > 5% AR throughout the study.